Bromocriptine Drug Metabolism Action Pathway (SMP0143619, PW145287)

Organism: Homo sapiens
Category: Metabolite Pathway / Drug Action

Compounds and other labels in the diagram
Bromocriptine